bmp15 (ZFIN:ZDB-GENE-030131-6115)
Organism: Danio rerio
Type: Gene Ontology causal activity model

Annotated activities:
- bmp15 acts causally upstream of or within female sex differentiation [PMID 27642754]
- bmp15 acts causally upstream of or within oocyte maturation [PMID 16210364]
- bmp15 acts causally upstream of or within negative regulation of oocyte development [PMID 18838125]